Category: type2 classical cadherin
Organism: Homo sapiens
Source: HGNC, functional category of intercellular communication
Parent category: cell adhesion

Members (13):
1. CDH10, CDH11, CDH12, CDH18, CDH19, CDH20, CDH22, CDH24, CDH5, CDH6, CDH7, CDH8, CDH9